Trace amine receptors
Organism: Homo sapiens
Source: HGNC, mainclass

Members (7):
1. TAAR1, TAAR2, TAAR3P, TAAR5, TAAR6, TAAR8, TAAR9